a cis,cis-delta7,25-3-hydroxyC44:2-[acp] (cpd28433) in ModelSEED biochemistry

formula C58H108N3O10PR2S, charge 0; SMILES *[NH2+][C@@H](COP(=O)([O-])OCC(C)(C)[C@@H](O)C(=O)NCCC(=O)NCCSC(=O)C[C@H](O)CCC/C=C\CCCCCCCCCCCCCCCC/C=C\CCCCCCCCCCCCCCCCCC)C(*)=O

Synonyms: cis-cis-D7-25-3-hydroxyC44-2-ACPs

MetaCyc cis-cis-D7-25-3-hydroxyC44-2-ACPs

Formed in:
- NADPH + H+ + a cis,cis-delta7,25-3-oxo-C44:2-[acp] <=> NADP + a cis,cis-delta7,25-3-hydroxyC44:2-[acp] (rxn26643, EC 1.1.1.100)
Consumed in:
- a cis,cis-delta7,25-3-hydroxyC44:2-[acp] <=> H2O + a trans-delta2-cis,cis-delta7,25-C44:3-[acp] (rxn26655)